Flavones (cpd27074) in ModelSEED biochemistry

formula C15O2R10, charge 0, mass 222.0; SMILES *c1c(*)c(*)c(-c2oc3c(*)c(*)c(*)c(*)c3c(=O)c2*)c(*)c1*

MetaCyc Flavones

Formed in:
- O2 + 2-Oxoglutarate + FLAVANONES <=> H2O + CO2 + Succinate + Flavones (rxn24554, EC 1.14.11.22)
- O2 + Reduced flavin + FLAVANONES <=> 2 H2O + H+ + Flavin + Flavones (rxn43046)
Consumed in:
- O2 + Reduced flavin + Flavones <=> H2O + Flavin (rxn42140, EC 1.14.14.M29)